Pathway figure: DIF-1 biosynthetic pathway
Paper: DIF-1 induces the basal disc of the Dictyostelium fruiting body. Tamao Saito, et al. Dev Biol. 2008 May 15;317(2):444-453. PMC2726288, F1

Caption: DIF-1 biosynthetic pathway. The polyketide skeleton of DIF-1 is assembled by the StlB, ‘steely’, polyketide synthase, and then decorated by two successive chlorinations (where the chloroperoxidase is only known as an enzymatic activity) and a final methylation by the DmtA methyltransferase (). DIF-1 is further metabolized by mono-dechlorination to DIF-3 and then by successive hydroxylations/oxidations to yield around 10 further metabolites (). These metabolites are all much less active than DIF-1 in the stalk cell bioassay, but may conceivably have other activities in vivo.
